Left side:
- butan-2-ol: CHEBI:35687; formula C4H10O, charge 0; SMILES CCC(C)O
- NAD(+) [NAD(1−)]: CHEBI:57540; formula C21H26N7O14P2, charge -1; SMILES NC(=O)c1ccc[n+]([C@@H]2O[C@H](COP(=O)([O-])OP(=O)([O-])OC[C@H]3O[C@@H](n4cnc5c(N)ncnc54)[C@H](O)[C@@H]3O)[C@@H](O)[C@H]2O)c1
Right side:
- butan-2-one: CHEBI:28398; formula C4H8O, charge 0; SMILES CCC(C)=O
- NADH [NADH(2−)]: CHEBI:57945; formula C21H27N7O14P2, charge -2; SMILES NC(=O)C1=CN([C@@H]2O[C@H](COP(=O)([O-])OP(=O)([O-])OC[C@H]3O[C@@H](n4cnc5c(N)ncnc54)[C@H](O)[C@@H]3O)[C@@H](O)[C@H]2O)C=CC1
- H(+) [hydron]: CHEBI:15378; formula H, charge 1; SMILES [H+]
Reaction SMILES (left to right): CCC(C)O.NC(=O)C1=CC=C[N+]([C@@H]2O[C@H](COP(=O)([O-])OP(=O)([O-])OC[C@H]3O[C@@H](N4C=NC5=C4N=CN=C5N)[C@H](O)[C@@H]3O)[C@@H](O)[C@H]2O)=C1>>CCC(C)=O.NC(=O)C1=CN([C@@H]2O[C@H](COP(=O)([O-])OP(=O)([O-])OC[C@H]3O[C@@H](N4C=NC5=C4N=CN=C5N)[C@H](O)[C@@H]3O)[C@@H](O)[C@H]2O)C=CC1.[H+]
Status: approved, chemically balanced.

Enzymes curated in Swiss-Prot (6 proteins, 4 organisms):
- Homo sapiens (Human): ADH1B, Alcohol dehydrogenase 1B (P00325; physiological direction left-to-right; experimental; PMID:3676282); ADH1C, Alcohol dehydrogenase 1C (P00326; physiological direction left-to-right; experimental; PMID:3676282)
- Saccharomyces cerevisiae (strain ATCC 204508 / S288c) (Baker's yeast): ADH1, Alcohol dehydrogenase 1 (P00330; physiological direction left-to-right; experimental; PMID:8463307)
- Pan troglodytes (Chimpanzee): ADH1B, Alcohol dehydrogenase 1B (Q5R1W2; physiological direction left-to-right; by similarity)
- Papio hamadryas (Hamadryas baboon): ADH1C, Alcohol dehydrogenase 1C (O97959; physiological direction left-to-right; by similarity); ADH1B, Alcohol dehydrogenase 1B (P14139; physiological direction left-to-right; by similarity)

Literature: PMID:9660191

These participants make up RHEA:64560: butan-2-ol + NAD(+) = butan-2-one + NADH + H(+)
Gene Ontology function: GO:0004022 alcohol dehydrogenase (NAD+) activity
Specific form of: a secondary alcohol + NAD(+) = a ketone + NADH + H(+) (RHEA:10740)
